3-Hydroxybenzyl alcohol (cpd02129) in ModelSEED biochemistry

formula C7H8O2, charge 0, mass 124.0; SMILES OCc1cccc(O)c1; InChIKey OKVJCVWFVRATSG-UHFFFAOYSA-N

Synonyms: 3-(hydroxymethyl)phenol; 3-Hydroxybenzenemethanol; 3-hydroxybenzenemethanol; m-hydroxybenzyl alcohol

KEGG C03351; MetaCyc 3-OH-BENZYL-ALCOHOL; ChEBI 17069

Formed in:
- NADH + O2 + H+ + m-Cresol => H2O + NAD + 3-Hydroxybenzyl alcohol (rxn07480, EC 1.14.13.-)
- 3-Hydroxybenzyl alcohol [inside] <=> 3-Hydroxybenzyl alcohol [outside] (rxn33821)
- O2 + m-Cresol + Reduced flavin <=> H2O + H+ + 3-Hydroxybenzyl alcohol + Flavin (rxn41544)
- O2 + m-Cresol + reduced [NADPH--hemoprotein reductase] <=> H2O + H+ + 3-Hydroxybenzyl alcohol + oxidized [NADPH--hemoprotein reductase] (rxn55215)
Consumed in:
- NADP + 3-Hydroxybenzyl alcohol <=> NADPH + H+ + 3-Hydroxybenzaldehyde (rxn02887, EC 1.1.1.97)
- NAD + 3-Hydroxybenzyl alcohol <=> NADH + H+ + 3-Hydroxybenzaldehyde (rxn19227, EC 1.1.1.-, 1.1.1.90)
- O2 + 3-Hydroxybenzyl alcohol + Reduced flavin <=> H2O + H+ + Gentisyl alcohol + Flavin (rxn47580)
- O2 + 3-Hydroxybenzyl alcohol + reduced [NADPH--hemoprotein reductase] <=> H2O + H+ + Gentisyl alcohol + oxidized [NADPH--hemoprotein reductase] (rxn55216)
- Acetyl-CoA + 3-Hydroxybenzyl alcohol <=> CoA + 3-hydroxy-benzyl acetate (rxn55750)
- Benzoyl-CoA + 3-Hydroxybenzyl alcohol <=> CoA + 3-hydroxy-benzyl benzoate (rxn55751)